3-hydroxyflavone
Sus scrofa, Comparative Toxicogenomics Database, MeSH C041477

3-hydroxyflavone results in increased expression of protein:
- MAPK1, MAPK3 (PMID 21126572)

3-hydroxyflavone results in decreased expression of protein:
- CASP3 (PMID 21126572)
